# BLOC-1
Type: complex
Organism: Homo sapiens
Identifier: SIGNOR-C381
Members: SNAPIN, BLOC1S1, BLOC1S3, BLOC1S2, BLOC1S5, DTNBP1, BLOC1S4, BLOC1S6

Targets:
- BLOC-1 (complex) up-regulates Melanosome_assembly (phenotype) (indirect). PMID 22203680
- BLOC-1 (complex) up-regulates Platelet_dense_granule_formation (phenotype) (indirect). PMID 12019270
- BLOC-1 (complex) up-regulates the quantity of histamine (small molecule) by relocalization. PMID 23805129
- BLOC-1 (complex) up-regulates the quantity of serotonin (small molecule) by relocalization. PMID 23805129